Organism: Methanosarcina acetivorans (strain ATCC 35395 / DSM 2834 / JCM 12185 / C2A)

Member: Trimethylamine methyltransferase MttB1, gene mttB1 (MA_0528), UniProt Q8TTA9, EC 2.1.1.250
  Co(I)-[trimethylamine-specific corrinoid protein] + trimethylamine + H(+) = methyl-Co(III)-[trimethylamine-specific corrinoid protein] + dimethylamine [RHEA:39287]
Member: Trimethylamine methyltransferase MttB2, gene mttB2 (MA_0932), UniProt Q8TS73, EC 2.1.1.250
  Co(I)-[trimethylamine-specific corrinoid protein] + trimethylamine + H(+) = methyl-Co(III)-[trimethylamine-specific corrinoid protein] + dimethylamine [RHEA:39287]
Member: Trimethylamine corrinoid protein 1, gene mttC1 (MA_0529), UniProt Q8TTA8
  Function: Acts probably as a methyl group carrier between MttB and either MtbA or MtaA.
Member: Trimethylamine corrinoid protein 2, gene mttC2 (MA_0931), UniProt Q8TS74
  Function: Acts probably as a methyl group carrier between MttB and either MtbA or MtaA.

Pathway: methanogenesis from trimethylamine (one-carbon metabolism) in Methanosarcina acetivorans (strain ATCC 35395 / DSM 2834 / JCM 12185 / C2A).
